L-tryptophan biosynthesis in Helicobacter pylori (strain ATCC 700392 / 26695) (Campylobacter pylori)

Class: Amino-acid biosynthesis

Sub-pathway: L-tryptophan from chorismate
Step 1 of 5: Anthranilate synthase component 1, gene trpE (HP_1282), UniProt O25869, EC 4.1.3.27
  chorismate + L-glutamine = anthranilate + pyruvate + L-glutamate + H(+) [RHEA:21732]
  Cofactors: Mg(2+)
  Regulation: Feedback inhibited by tryptophan.
Step 1 of 5: Anthranilate synthase component 2, gene trpG (HP_1281), UniProt O25868, EC 4.1.3.27
  chorismate + L-glutamine = anthranilate + pyruvate + L-glutamate + H(+) [RHEA:21732]
Step 2 of 5: Anthranilate phosphoribosyltransferase, gene trpD (HP_1280), UniProt P56737, EC 2.4.2.18
  N-(5-phospho-beta-D-ribosyl)anthranilate + diphosphate = 5-phospho-alpha-D-ribose 1-diphosphate + anthranilate [RHEA:11768]
  Cofactors: Mg(2+)
  Evidence for the pathway: by sequence model
Step 3 of 5: Tryptophan biosynthesis protein TrpCF, gene trpC (HP_1279), UniProt O25867, EC 4.1.1.48, 5.3.1.24
  N-(5-phospho-beta-D-ribosyl)anthranilate = 1-(2-carboxyphenylamino)-1-deoxy-D-ribulose 5-phosphate [RHEA:21540]
  1-(2-carboxyphenylamino)-1-deoxy-D-ribulose 5-phosphate + H(+) = (1S,2R)-1-C-(indol-3-yl)glycerol 3-phosphate + CO2 + H2O [RHEA:23476]
Step 4 of 5: Tryptophan biosynthesis protein TrpCF, gene trpC (HP_1279), UniProt O25867, EC 4.1.1.48, 5.3.1.24
  N-(5-phospho-beta-D-ribosyl)anthranilate = 1-(2-carboxyphenylamino)-1-deoxy-D-ribulose 5-phosphate [RHEA:21540]
  1-(2-carboxyphenylamino)-1-deoxy-D-ribulose 5-phosphate + H(+) = (1S,2R)-1-C-(indol-3-yl)glycerol 3-phosphate + CO2 + H2O [RHEA:23476]
Step 5 of 5: Tryptophan synthase alpha chain, gene trpA (HP_1277), UniProt P56141, EC 4.2.1.20
  (1S,2R)-1-C-(indol-3-yl)glycerol 3-phosphate + L-serine = D-glyceraldehyde 3-phosphate + L-tryptophan + H2O [RHEA:10532]
  Evidence for the pathway: by sequence model
Step 5 of 5: Tryptophan synthase beta chain, gene trpB (HP_1278), UniProt P56142, EC 4.2.1.20
  (1S,2R)-1-C-(indol-3-yl)glycerol 3-phosphate + L-serine = D-glyceraldehyde 3-phosphate + L-tryptophan + H2O [RHEA:10532]
  Cofactors: pyridoxal 5'-phosphate
  Function: The beta subunit is responsible for the synthesis of L-tryptophan from indole and L-serine.
